A KEGG ortholog group

Pathways:
- Ribosome (map03010)

This ortholog is large subunit ribosomal protein L45.
KEGG ortholog K17426
Symbol: MRPL45

Genes in model organisms:
- Homo sapiens (human): MRPL45
- Mus musculus (house mouse): Mrpl45
- Drosophila melanogaster (fruit fly): mRpL45
- Caenorhabditis elegans (nematode): mrpl-45
- Arabidopsis thaliana (thale cress): AT5G27395
- Rattus norvegicus (rat): Mrpl45
- Oryza sativa japonica (Japanese rice): 4344108
